MNXR134120: (S)-2-hydroxy-acid oxidase

Reaction: 3-(4-hydroxyphenyl)pyruvate (MNXM153) + H2O2 (MNXM732620) = (S)-3-(4-Hydroxyphenyl)lactate (MNXM165364) + O2 (MNXM735438)
Not balanced or not checked.
Compounds:
- 3-(4-hydroxyphenyl)pyruvate (MNXM153; chebi:36242), C9H7O4, charge -1, SMILES O=C([O-])C(=O)CC1=CC=C(O)C=C1
- H2O2 (MNXM732620; chebi:16240), H2O2, charge 0, SMILES [H]OO[H]
- (S)-3-(4-Hydroxyphenyl)lactate (MNXM165364; sabiorkM:24713)
- O2 (MNXM735438; chebi:15379), O2, charge 0, SMILES O=O
EC numbers: 1.1.3.15 ((S)-2-hydroxy-acid oxidase)

The same reaction in each source database:
- SABIO-RK 9927: O2 + (S)-3-(4-Hydroxyphenyl)lactate = H2O2 + 3-(4-Hydroxyphenyl)pyruvate
